Organism: Salmonella typhimurium (strain LT2 / SGSC1412 / ATCC 700720)

Sub-pathway: L-leucine from 3-methyl-2-oxobutanoate
Step 1 of 4: 2-isopropylmalate synthase, gene leuA (STM0113), UniProt P15875, EC 2.3.3.13
  3-methyl-2-oxobutanoate + acetyl-CoA + H2O = (2S)-2-isopropylmalate + CoA + H(+) [RHEA:21524] PMID:4976555, PMID:6195343
  Cofactors: Mn(2+)
  Regulation: Inhibited by EDTA, mercuric salts and by leucine. Inhibition by leucine is non-competitive with respect to 3-methyl-2-oxobutanoate and competitive with respect to acetyl-CoA, and is more sensitive at pH 6.5 than pH 8.5.
  Location: Cytoplasm
  Function: Catalyzes the condensation of the acetyl group of acetyl-CoA with 3-methyl-2-oxobutanoate (2-ketoisovalerate) to form 3-carboxy-3-hydroxy-4-methylpentanoate (2-isopropylmalate).
  Evidence for the pathway: by sequence model
Step 2 of 4: 3-isopropylmalate dehydratase large subunit 1, gene leuC1 (STM0111), UniProt P15717, EC 4.2.1.33
  (2R,3S)-3-isopropylmalate = (2S)-2-isopropylmalate [RHEA:32287] PMID:7026530
  Cofactors: [4Fe-4S] cluster
  Function: Catalyzes the isomerization between 2-isopropylmalate and 3-isopropylmalate, via the formation of 2-isopropylmaleate.
  Evidence for the pathway: by sequence model
Step 2 of 4: 3-isopropylmalate dehydratase large subunit 2, gene leuC2 (STM0329), UniProt Q8ZRJ0, EC 4.2.1.33
  (2R,3S)-3-isopropylmalate = (2S)-2-isopropylmalate [RHEA:32287]
  Cofactors: [4Fe-4S] cluster
  Evidence for the pathway: by sequence model
Step 2 of 4: 3-isopropylmalate dehydratase small subunit 1, gene leuD1 (STM0110), UniProt P04787, EC 4.2.1.33
  (2R,3S)-3-isopropylmalate = (2S)-2-isopropylmalate [RHEA:32287] PMID:7026530
  Function: Catalyzes the isomerization between 2-isopropylmalate and 3-isopropylmalate, via the formation of 2-isopropylmaleate.
  Evidence for the pathway: by sequence model
Step 2 of 4: 3-isopropylmalate dehydratase small subunit 2, gene leuD2 (STM0330), UniProt Q8ZRI9, EC 4.2.1.33
  (2R,3S)-3-isopropylmalate = (2S)-2-isopropylmalate [RHEA:32287]
  Function: Catalyzes the isomerization between 2-isopropylmalate and 3-isopropylmalate, via the formation of 2-isopropylmaleate.
Step 3 of 4: 3-isopropylmalate dehydrogenase, gene leuB (STM0112), UniProt P37412, EC 1.1.1.85
  (2R,3S)-3-isopropylmalate + NAD(+) = 4-methyl-2-oxopentanoate + CO2 + NADH [RHEA:32271] PMID:14087358, PMID:4889950
  Cofactors: Mg(2+), Mn(2+)
  Regulation: Inhibited by p-hydroxymercuribenzoate and N-ethylmaleimide, but not by iodoacetate or iodoacetamide.
  Location: Cytoplasm
  Evidence for the pathway: by sequence model
Step 4 of 4: Branched-chain-amino-acid aminotransferase, gene ilvE (STM3903), UniProt P0A1A5, EC 2.6.1.42
  L-leucine + 2-oxoglutarate = 4-methyl-2-oxopentanoate + L-glutamate [RHEA:18321]
  L-isoleucine + 2-oxoglutarate = (S)-3-methyl-2-oxopentanoate + L-glutamate [RHEA:24801]
  L-valine + 2-oxoglutarate = 3-methyl-2-oxobutanoate + L-glutamate [RHEA:24813]
  Cofactors: pyridoxal 5'-phosphate
  Function: Acts on leucine, isoleucine and valine.

Pathway: L-leucine biosynthesis (amino-acid biosynthesis) in Salmonella typhimurium (strain LT2 / SGSC1412 / ATCC 700720).
